Candidate Homo sapiens genes, from OCR of the figure and alias matching: MT-TA, ELF2, EIF2A, CDC34

Caption: Nitrogen regulation of the GAAC pathway. (A) Translational regulation of nitrogen catabolite genes by the GAAC pathway with different nitrogen sources. When amino acids are present, the α subunit of the eukaryotic translation initiation factor eIF2 binds with GDP, which then transforms into a GTP-bound state with the help of the GEF eIF2B. The GTP-bound form of eIF2 recruits a charged methionyl initiator tRNA to form the TC. The subsequent recruitment of the 40S small ribosomal subunit and other eIFs by the TC generates the 43S PIC. The PIC scans the mRNA to find an AUG start codon. Once the start codon is found, eIF2-GTP is hydrolyzed to eIF2-GDP and released from the TC. The modified PIC then recruits the 60S ribosomal unit to form the 80S initiation complex. Because there are four μORFs in the 5′-UTR of GCN4 mRNA, the 80S initiation complex has difficulty reaching the true start codon of the mRNA. Thus, under this condition, the translation of GCN4 mRNA is very limited. In the absence of amino acids, the levels of uncharged tRNAs increases, leading to the activation of the Gcn2 protein kinase. The activation of Gcn2 mediates the phosphorylation of eIF2, which results in it tightly binding with GDP and eIF2B to prevent the exchange of GDP for GTP on eIF2. The GDP-bound state of eIF2 decreases the TC level, resulting in a significant reduction in general protein synthesis. However, the activation of the translation of GCN4 under this condition benefits from the presence of four μORFs in its 5′-UTR. The lack of translational initiation from the TC leads the only existing TC to read through the μORFs until it reaches the true AUG site of the GCN4 mRNA and initiates its translation, thereby generating Gcn4, which finally activates its target genes. (B) Regulation of the intracellular abundance of Gcn4. In addition to nitrogen sources, Gcn4 is also regulated by the TOR pathway. Rapamycin treatment inhibits the TORC1 complex, which releases PP2A and Sit4 from the complex. Free PP2A and Sit4 dephosphorylate Gcn2, which results in the enhanced phosphorylation of eIF2α and finally represses the translation of GCN4 mRNA. Alternatively, abundant amino acid conditions lead to a rapid burst of Pcl5 production, which activates Pho85 to phosphorylate Gcn4. Meanwhile, another regulator, Srb10, is also responsible for the phosphorylation of Gcn4. Phosphorylated Gcn4 is then ubiquitylated by Cdc34 and SCFCDC4, which finally leads to the degradation of Gcn4.
Paper: Regulation of Sensing, Transportation, and Catabolism of Nitrogen Sources in Saccharomyces cerevisiae. Weiping Zhang, et al. Microbiol Mol Biol Rev. 2018 Mar;82(1):e00040-17. PMC5813884, F5
Pathway figure: Nitrogen regulation of the GAAC pathway
